Organism: Synechococcus sp. (strain RCC307)

Member: Glutamyl-tRNA reductase, gene hemA (SynRCC307_1254), UniProt A5GTE8, EC 1.2.1.70
  (S)-4-amino-5-oxopentanoate + tRNA(Glu) + NADP(+) = L-glutamyl-tRNA(Glu) + NADPH + H(+) [RHEA:12344]
  Evidence for the pathway: by sequence model
Member: Porphobilinogen deaminase, gene hemC (SynRCC307_0896), UniProt A5GSE0, EC 2.5.1.61
  4 porphobilinogen + H2O = hydroxymethylbilane + 4 NH4(+) [RHEA:13185]
  Cofactors: dipyrromethane
  Function: Tetrapolymerization of the monopyrrole PBG into the hydroxymethylbilane pre-uroporphyrinogen in several discrete steps.
  Evidence for the pathway: by sequence model
Member: Glutamate-1-semialdehyde 2,1-aminomutase, gene hemL (SynRCC307_1648), UniProt A5GUJ2, EC 5.4.3.8
  (S)-4-amino-5-oxopentanoate = 5-aminolevulinate [RHEA:14265]
  Cofactors: pyridoxal 5'-phosphate
  Location: Cytoplasm
  Evidence for the pathway: by sequence model

Pathway: chlorophyll biosynthesis (porphyrin-containing compound metabolism) in Synechococcus sp. (strain RCC307).
